An enzyme

[Reaction]
- 2,6-dioxo-6-phenylhexanoate + NADP+ = 2-hydroxy-6-oxo-6-phenylhexa-2,4-dienoate + NADPH + H+

[Reactions in KEGG]
- 2,6-Dioxo-6-phenylhexanoate + NADP+ <=> 2-Hydroxy-6-oxo-6-phenylhexa-2,4-dienoate + NADPH + H+ (R03463)

[Substrates]
- 2,6-dioxo-6-phenylhexanoate; NADP+

[Products]
- 2-hydroxy-6-oxo-6-phenylhexa-2,4-dienoate; NADPH; H+

Name of this enzyme: 2-hydroxy-6-oxo-6-phenylhexa-2,4-dienoate reductase
EC 1.3.1.40
Class: Oxidoreductases > Acting on the CH-CH group of donors > With NAD+ or NADP+ as acceptor
Systematic name: 2,6-dioxo-6-phenylhexanoate:NADP+ Delta2-oxidoreductase
Also called: 2-hydroxy-6-oxo-phenylhexa-2,4-dienoate (reduced nicotinamide adenine dinucleotide phosphate) reductase

[Comment]
- Broad specificity; reduces a number of compounds produced by Pseudomonas from aromatic hydrocarbons by ring fission.

[History]
- EC 1.3.1.40 created 1989

[References]
- Omori T et al. Purification and some properties of 2-hydroxy-6-oxo-6-phenylhexa-2,4-dienoic acid(HOPDA) reducing enzyme from Pseudomonas cruciviae S93B1 involved in the degradation of biphenyl. Agric Biol Chem 50:1513-1518 (1986)
